Adenosylcobalamin-HBI (cpd15834) in ModelSEED biochemistry

formula C70H96CoN18O18P, charge 0, mass 1566.0

BiGG adocblhbi

Formed in:
- Adenosylcobinamide-GDP + N1-(alpha-D-ribosyl)-5-hydroxybenzimidazole <=> H+ + GMP + Adenosylcobalamin-HBI (rxn10429)
- ATP + H+ + Cob(I)alamin-HBI <=> Triphosphate + Adenosylcobalamin-HBI (rxn10451)